Organism: Aliivibrio fischeri (strain MJ11) (Vibrio fischeri)

Member: Fructose-1,6-bisphosphatase class 1, gene fbp (VFMJ11_0252), UniProt B5FGE3, EC 3.1.3.11
  beta-D-fructose 1,6-bisphosphate + H2O = beta-D-fructose 6-phosphate + phosphate [RHEA:11064]
  Cofactors: Mg(2+)
  Location: Cytoplasm
  Evidence for the pathway: by sequence model
Member: Phosphoenolpyruvate carboxykinase (ATP), gene pckA (VFMJ11_2601), UniProt B5FCE7, EC 4.1.1.49
  oxaloacetate + ATP = phosphoenolpyruvate + ADP + CO2 [RHEA:18617]
  Cofactors: Mn(2+)
  Location: Cytoplasm
  Function: Involved in the gluconeogenesis. Catalyzes the conversion of oxaloacetate (OAA) to phosphoenolpyruvate (PEP) through direct phosphoryl transfer between the nucleoside triphosphate and OAA.
  Evidence for the pathway: by sequence model
Member: Glucose-6-phosphate isomerase, gene pgi (VFMJ11_0291), UniProt B5FGI2, EC 5.3.1.9
  alpha-D-glucose 6-phosphate = beta-D-fructose 6-phosphate [RHEA:11816]
  Location: Cytoplasm
  Function: Catalyzes the reversible isomerization of glucose-6-phosphate to fructose-6-phosphate.
  Evidence for the pathway: by sequence model
Member: Triosephosphate isomerase, gene tpiA (VFMJ11_0197), UniProt B5FFY1, EC 5.3.1.1
  D-glyceraldehyde 3-phosphate = dihydroxyacetone phosphate [RHEA:18585]
  Location: Cytoplasm
  Evidence for the pathway: by sequence model

Pathway: gluconeogenesis (carbohydrate biosynthesis) in Aliivibrio fischeri (strain MJ11) (Vibrio fischeri).
